Pathway figure: RAGE pathway activation and function in chronic kidney disease and COVID-19
Paper: RAGE pathway activation and function in chronic kidney disease and COVID-19. Colleen S. Curran, et al. Front Med (Lausanne). 2022;9:970423. PMC9395689, F2

Caption: Metabolic pathways of selected AGE and their inhibitors. Advanced glycation end-products (AGE) are formed via non-enzymatic glycosylation of proteins. Glycation initially occurs when the aldehyde or ketone groups of reducing sugars react reversibly with an amino group as found in lysine, forming a Schiff base. Rearrangement of the Schiff base yields a more stable ketoamine (Amadori product), in which the free carbonyl may react with an arginine free amino group to form pentosidine. Oxidation of glycolipids, glucose, Schiff base or Amadori products yields highly reactive carbonyl intermediates (e.g., glyoxal, methyl-glyoxal, 3-deoxy-glucosone) that react with a free amino group, forming various AGEs (CEL, CML, pentosidine, pyrraline, imidazolone). Aminoguanidine, guanidine, metformin, pyridoxamine, and ALT-711 inhibit AGE formation.
